MIBiG BGC0002376: bombyxamycin A, bombyxamycin B

Organism: Streptomyces sp. (NCBI taxon 1931)
Biosynthetic class: PKS
Locus: MK433001.1, positions 1-113079. Evidence linking the locus to the compound: Knock-out studies; Gene expression correlated with compound production
Annotation: completeness unknown, quality questionable.

Compounds
- bombyxamycin A: C27H33NO3; class Macrocyclic polyketide; SMILES CC1=CC[C@@H](O)CC(=O)/C=C/C=C\C=C/C=C/C=C\[C@@H](C)CNC(=O)/C=C\C=C\C=C1; bioactivity: antibacterial at 0.5 µg/mL, antiproliferative at 0.39 µg/mL; structure evidence: Mass spectrometry [doi:10.1021/acs.orglett.9b00384]; NMR [doi:10.1021/acs.orglett.9b00384]; Chemical derivatisation [doi:10.1021/acs.orglett.9b00384]; database ids npatlas:NPA026755
- bombyxamycin B: C27H31NO5; class Macrocyclic polyketide; SMILES C[C@@H]1/C=C\C=C\C=C/C=C\C=C\C(=O)/C=C2\O[C@](C)(/C=C/C=C\C=C/C(=O)NC1)[C@@H](O)[C@@H]2O; bioactivity: antibacterial at 128.0 µg/mL, antiproliferative at 44.95 µg/mL; structure evidence: Mass spectrometry [doi:10.1021/acs.orglett.9b00384]; NMR [doi:10.1021/acs.orglett.9b00384]; database ids npatlas:NPA026756

Genes, in cluster order
- bomA (QBL56159.1; 521 aa, - strand): monooxygenase. predicted role: biosynthetic, additional
- QBL56160.1 (67 aa, + strand): hypothetical protein
- QBL56161.1 (549 aa, + strand): long-chain-fatty-acid--CoA ligase. predicted role: biosynthetic, additional; domain order AMP-binding
- QBL56162.1 (280 aa, + strand): 2-amino-4,5-dihydroxy-6-one-heptanoic acid-7-phosphate synthase
- QBL56163.1 (372 aa, + strand): 3-dehydroquinate synthase II family protein
- bomB (QBL56164.1; 412 aa, + strand): monooxygenase. predicted role: biosynthetic, additional; domains DAO
- bomR1 (QBL56165.1; 202 aa, - strand): LuxR family transcriptional regulator. predicted role: regulatory
- QBL56166.1 (476 aa, - strand): hypothetical protein
- QBL56167.1 (706 aa, + strand): ATP-binding protein
- QBL56168.1 (767 aa, + strand): hypothetical protein. predicted role: other
- QBL56169.1 (224 aa, + strand): RES domain-containing protein
- QBL56170.1 (85 aa, - strand): hypothetical protein
- bomR2 (QBL56171.1; 129 aa, + strand): XRE family transcriptional regulator
- QBL56172.1 (397 aa, + strand): hypothetical protein
- bomR3 (QBL56173.1; 712 aa, - strand): SARP family transcriptional regulator. predicted role: regulatory
- bomR4 (QBL56174.1; 890 aa, + strand): LuxR family transcriptional regulator. predicted role: regulatory
- QBL56175.1 (282 aa, + strand): metallophosphoesterase
- QBL56176.1 (256 aa, + strand): 4'-phosphopantetheinyl transferase superfamily protein. predicted role: biosynthetic, additional; domain order ACPS
- bomR5 (QBL56177.1; 301 aa, + strand): transcriptional regulator
- bomR6 (QBL56178.1; 229 aa, - strand): putative transcriptional regulator for fatty acid degradation FadQ. predicted role: regulatory
- bomR7 (QBL56179.1; 147 aa, - strand): cold-shock protein. predicted role: regulatory
- bomC (QBL56180.1; 310 aa, - strand): L-amino acid amidase. predicted role: biosynthetic, additional; domains PF00561, Abhydrolase_6
- bomP1 (QBL56181.1; 3738 aa, - strand): PKS. predicted role: biosynthetic; domain order PKS_KS(Modular-KS) - PKS_AT - PKS_DH - PKS_KR - PKS_PP - PKS_KS(Modular-KS) - PKS_AT - PKS_DH - PKS_KR - PKS_PP - Thioesterase
- bomP2 (QBL56182.1; 3577 aa, - strand): PKS. predicted role: biosynthetic; domain order PKS_Docking_Nterm - PKS_KS(Modular-KS) - PKS_AT - PKS_DH - PKS_KR - ACP - PKS_KS(Modular-KS) - PKS_AT - PKS_DH - PKS_KR - PKS_PP - PKS_Docking_Cterm
- bomP3 (QBL56183.1; 1623 aa, - strand): PKS. predicted role: biosynthetic; domain order PKS_Docking_Nterm - PKS_KS(Modular-KS) - PKS_AT - PKS_KR - PKS_PP - PKS_Docking_Cterm
- bomP4 (QBL56184.1; 3533 aa, - strand): PKS. predicted role: biosynthetic; domain order PKS_Docking_Nterm - PKS_KS(Modular-KS) - PKS_AT - PKS_DH - PKS_KR - PKS_PP - PKS_KS(Modular-KS) - PKS_AT - PKS_DH - PKS_KR - PKS_PP - PKS_Docking_Cterm
- bomD (QBL56185.1; 78 aa, + strand): acyl carrier protein. predicted role: biosynthetic, additional; domain order PP-binding
- QBL56186.1 (300 aa, + strand): transposase. predicted role: other
- bomE (QBL56187.1; 516 aa, + strand): long-chain-fatty-acid-CoA ligase. predicted role: biosynthetic, additional; domain order AMP-binding
- QBL56188.1 (531 aa, + strand): transporter. predicted role: transport
- bomR8 (QBL56189.1; 253 aa, - strand): TetR family transcriptional regulator. predicted role: regulatory
- bomF (QBL56190.1; 400 aa, - strand): FAD-dependent oxidoreductase. predicted role: biosynthetic, additional; domains Pyr_redox_2
- bomP5 (QBL56191.1; 1737 aa, - strand): PKS. predicted role: biosynthetic; domain order PKS_KS(Modular-KS) - PKS_AT - PKS_DH - PKS_KR - PKS_PP
- bomP6 (QBL56210.1; 5435 aa, - strand): PKS. predicted role: biosynthetic; domain order PKS_PP - PKS_KS(Modular-KS) - PKS_AT - PKS_DH - PKS_KR - PKS_PP - PKS_KS(Modular-KS) - PKS_AT - PKS_DH - PKS_KR - PKS_PP - PKS_KS(Modular-KS) - PKS_AT - PKS_DH - PKS_KR - PKS_PP - PKS_Docking_Cterm
- bomG (QBL56192.1; 453 aa, - strand): methylaspartate mutase
- bomH (QBL56193.1; 166 aa, - strand): glutamate mutase sigma subunit 2
- bomI (QBL56194.1; 420 aa, - strand): diaminopimelate decarboxylase. predicted role: biosynthetic, additional; domains Orn_DAP_Arg_deC, Orn_Arg_deC_N
- bomJ (QBL56195.1; 511 aa, - strand): long-chain-fatty-acid-CoA ligase. predicted role: biosynthetic, additional; domain order AMP-binding
- QBL56196.1 (64 aa, - strand): ferredoxin. predicted role: other
- bomK (QBL56197.1; 409 aa, - strand): cytochrome P450 hydroxylase. predicted role: biosynthetic, additional; domains p450
- bomL (QBL56198.1; 287 aa, - strand): sugar phosphate isomerase/epimerase
- bomM (QBL56199.1; 315 aa, - strand): ACP S-malonyltransferase. predicted role: biosynthetic, additional; domain order PKS_AT
- QBL56200.1 (536 aa, + strand): acyl-CoA carboxylase subunit beta. predicted role: biosynthetic, additional
- QBL56201.1 (77 aa, + strand): hypothetical protein
- bomR9 (QBL56202.1; 254 aa, + strand): type II thioesterase. predicted role: biosynthetic, additional; domain order Thioesterase
- QBL56203.1 (89 aa, + strand): hypothetical protein
- QBL56204.1 (505 aa, + strand): histidine kinase
- QBL56205.1 (147 aa, + strand): roadblock LC7 family protein
- QBL56206.1 (120 aa, + strand): hypothetical protein
- QBL56207.1 (210 aa, + strand): ATP-binding protein
- bomN (QBL56208.1; 449 aa, + strand): cytochrome P450 hydroxylase. predicted role: biosynthetic, additional
- bomO (QBL56209.1; 415 aa, + strand): cytochrome P450 hydroxylase. predicted role: biosynthetic, additional; domains p450

References: PMID 30801193, doi:10.1021/acs.orglett.9b00384